Organism: Gallus gallus
Source: PhosphoSitePlus kinase-substrate dataset
Notation: residue and position, then seven residues on each side, with modifiable residues in lower case

Substrates (1):
- RCJMB04_5k17: S668 LERPFRPsVTSVGRI (in vivo, human kinase)

Kinase: PRKCQ (protein kinase C theta)
